Relations of Homo sapiens LINC01120 in Comparative Toxicogenomics Database, through Pathway Commons

LINC01120 is affected by sodium arsenite [PMID 29301061].